Positive stringent response of the ilv-leu operon to amino acid (lysine) starvation involves two molecular mechanisms
Molecular Mechanisms Underlying the Positive Stringent Response of the Bacillus subtilis ilv-leu Operon, Involved in the Biosynthesis of Branched-Chain Amino Acids . Shigeo Tojo, et al. J Bacteriol. 2008 Sep;190(18):6134-6147. PMC2546780, F5

Positive stringent response of the ilv-leu operon to amino acid (lysine) starvation involves two molecular mechanisms. As shown at the top, when B. subtilis cells grow in MM medium containing glucose and glutamine and supplemented with 16 amino acids, the CodY protein interacting with GTP and branched-chain amino acids, corepressors of CodY, represses the transcription from the ilv-leu promoter through interference of RNAP entry to it by the complex. As shown at the bottom, when cells are subjected to lysine starvation, the RelA protein synthesizes (p)ppGpp from GTP. The promoter (p)ppGpp inhibits IMP dehydrogenase, forming XMP in the de novo synthesis pathway starting from 5-phosphoribosyl-1-pyrophosphate (PRPP), resulting in lowering of the in vivo GMP and subsequent GTP concentrations. On the other hand, addition of decoyinine to the same medium causes the inhibition of GMP synthase without the production of (p)ppGpp, resulting in lowering of the in vivo GMP and subsequent GTP concentrations. The lowering of the GTP concentration most likely causes relief from CodY repression of the ilv-leu promoter (mechanism 1), whereas lowering of the GTP concentration as well as raising of the ATP and CTP concentrations likely causes the activation of the transcription from the ilv-leu promoter catalyzed by RNAP (mechanism 2).
